Candidate Homo sapiens genes, from OCR of the figure and alias matching: MTOR, PTEN, PPARG, RXRA, MDM2, CXCL2, CD40LG, DIO1, IL4, RB1, PRKCE, INSR, BAD, EGF, VEGFA, PPARA, MYC, PLAU, NOS3, ESR2, PIM1, KDR, BCL2L1, TP53, MAPK4, FOS, CCL2, PRKCA, CAT, JUN, RELA

Caption: KEGG signaling pathway enrichment network of Pre-No. 2. Pink, blue and purple circles represent drug targets, virus targets and drug-virus interaction targets, respectively. Red prisms represent signaling pathways. Green hexagons represent single herb.
Paper: Network Pharmacology Approach to Investigate the Preventive Mechanism of Hunan Expert Group Recommended Chinese Medicine Prevention No. 2 Prescription Against COVID-19. Wu Hua-Ying, et al. 2020 Jun;3(2):116-132. PMC7366109, F5
Pathway figure: KEGG signaling pathway enrichment network of Pre-No
